capsule polysaccharide biosynthesis locus of Bacteroides fragilis (PUL0510)
============================================================

Experimentally studied polysaccharide utilization locus (dbCAN-PUL).
Substrate: capsule polysaccharide
Direction: biosynthesis
Organism: Bacteroides fragilis
Genome: CR626927.1, 3250670-3278126
Loci: BF2791-BF2817
Evidence: sequence homology analysis, microscopy
PMID: 20829291
CAZyme families: GT2,GT2,GT2,GT2,GT4,GT4,GT26
Paper: Twenty-eight divergent polysaccharide loci specifying within- and amongst-strain capsule diversity in three strains of Bacteroides fragilis. 20829291, Microbiology (Reading). 2010 Nov;156(Pt 11):3255-3269. doi: 10.1099/mic.0.042978-0. Epub 2010 Sep 9.

Comparison of the complete genome sequence of Bacteroides fragilis 638R, originally isolated in the USA, was made with two previously sequenced strains isolated in the UK (NCTC 9343) and Japan (YCH46). The presence of 10 loci containing genes associated with polysaccharide (PS) biosynthesis, each including a putative Wzx flippase and Wzy polymerase, was confirmed in all three strains, despite a lack of cross-reactivity between NCTC 9343 and 638R surface PS-specific antibodies by immunolabelling and microscopy. Genomic comparisons revealed an exceptional level of PS biosynthesis locus diversity. Of the 10 divergent PS-associated loci apparent in each strain, none is similar between NCTC 9343 and 638R. YCH46 shares one locus with NCTC 9343, confirmed by mAb labelling, and a second different locus with 638R, making a total of 28 divergent PS biosynthesis loci amongst the three strains. The lack of expression of the phase-variable large capsule (LC) in strain 638R, observed in NCTC 9343, is likely to be due to a point mutation that generates a stop codon within a putative initiating glycosyltransferase, necessary for the expression of the LC in NCTC 9343. Other major sequence differences were observed to arise from different numbers and variety of inserted extra-chromosomal elements, in particular prophages. Extensive horizontal gene transfer has occurred within these strains, despite the presence of a significant number of divergent DNA restriction and modification systems that act to prevent acquisition of foreign DNA. The level of amongst-strain diversity in PS biosynthesis loci is unprecedented.

Genes in order:

BF9343_2704, 1-147 (+)
BF9343_2705, 149-1186 (+)
BF9343_2706, 1353-2351 (+)
BF9343_2707, 2348-3442 (+)
BF9343_2708, 3476-4558 (+): CAZyme, GT2 + GT2_Glycos_transf_2
BF9343_2709, 4564-5553 (+): CAZyme, GT2 + GT2_Glycos_transf_2
BF9343_2710, 5563-6552 (+): CAZyme, GT2 + GT2_Glycos_transf_2
BF9343_2711, 6566-7117 (+)
BF9343_2712, 7114-8160 (+)
BF9343_2713, 8160-9326 (+)
BF9343_2714, 9368-10396 (+): CAZyme, GT2 + GT2_Glycos_transf_2
BF9343_2715, 10401-11423 (+)
BF9343_2716, 11436-11999 (+)
BF9343_2717, 12014-13045 (+): CAZyme, GT4
BF9343_2718, 13020-14294 (+): signal transduction protein, Fer4,Fer4
BF9343_2719, 14325-15488 (+)
BF9343_2720, 15482-16702 (+): CAZyme, GT4
BF9343_2721, 16880-17599 (+): CAZyme, GT26
BF9343_2722, 17609-18313 (+)
BF9343_2723, 18319-19560 (+)
BF9343_2724, 19571-20872 (+)
BF9343_2725, 20912-21487 (+)
BF9343_2726, 21593-22105 (+)
BF9343_2727, 22117-23433 (+): transporter, TC 9.A.25.1.1
BF9343_2728, 23441-24538 (+)
BF9343_2729, 24566-24994 (+)
BF9343_2730, 25010-26059 (+)